DCC (deleted in colorectal carcinoma)
Signalling relations curated in SPIKE. Organism: Homo sapiens.

Interacts with: ROBO2 (IP) [PMID 16713569]; MAZ (Y2H) [PMID 11527412]; SIAH1 (IP) [PMID 16713569]; SIAH2 (IP) [PMID 16713569]; GORASP2 (IP) [PMID 16713569]